Organism: Malus domestica (Apple) (Pyrus malus)

Member: Dolichyl-diphosphooligosaccharide--protein glycosyltransferase subunit DAD1, gene DAD1, UniProt O24060
  Location: Endoplasmic reticulum membrane; Multi-pass membrane protein
  Function: Subunit of the oligosaccharyl transferase (OST) complex that catalyzes the initial transfer of a defined glycan (Glc(3)Man(9)GlcNAc(2) in eukaryotes) from the lipid carrier dolichol-pyrophosphate to an asparagine residue within an Asn-Xaa-Ser/Thr consensus motif in nascent polypeptide chains, the first step in protein N-glycosylation. N-glycosylation occurs cotranslationally and the complex associates with the Sec61 complex at the channel-forming translocon complex that mediates protein translocation across the endoplasmic reticulum (ER). All subunits are required for a maximal enzyme activity.

Pathway: protein glycosylation (protein modification) in Malus domestica (Apple) (Pyrus malus).
